# PRKCA
Type: protein
Organism: Homo sapiens
Identifier: P17252
Protein name: Protein kinase C alpha type

Curated causal relations that act on it:
1. PLCE1 (1-phosphatidylinositol 4,5-bisphosphate phosphodiesterase epsilon-1) up-regulates PRKCA (indirect).
  Evidence (PMID 12645577; Homo sapiens): TNF-alpha Binds to tnfr1 and activates pc-plc to induce pkc? And c-src activation
2. 1,2-diacyl-sn-glycerol (small molecule) up-regulates PRKCA by binding.
  Evidence (PMID 14967450; Homo sapiens; PKCs (PRKCA, PRKCB and PRKCG) are activated by calcium and diacylglycerol (DAG) in the presence of phosphatidylserine.): The molecular requirements for diacylglycerol (dag) and calcium (ca2+) to promote pkc membrane translocation, the hallmark of pkc activation, have been clarified.
  Evidence (PMID 12954613; Homo sapiens; PKCs (PRKCA, PRKCB and PRKCG) are activated by calcium and diacylglycerol (DAG) in the presence of phosphatidylserine.): C1a domain is critical for the dag-induced activation of pkcalfa.Furthermore, calcium and diacylglycerol activate protein kinase c, resulting in the phosphorylation of a large variety of substrates.
  Evidence (PMID 23630338; Homo sapiens; PKCs (PRKCA, PRKCB and PRKCG) are activated by calcium and diacylglycerol (DAG) in the presence of phosphatidylserine.): C1a domain is critical for the dag-induced activation of pkcalfa.Furthermore, calcium and diacylglycerol activate protein kinase c, resulting in the phosphorylation of a large variety of substrates.
3. 1,2-diacyl-sn-glycerol (small molecule) up-regulates the activity of PRKCA by binding.
  Evidence (PMID 12629049; Homo sapiens): Activation of PKC depends on the availability of DAG,a signaling lipid that is tightly and dynamically regulated.
4. DVL1P1 (Putative segment polarity protein dishevelled homolog DVL1P1) up-regulates PRKCA by binding.
  Evidence (PMID 23151663; Homo sapiens): Our findings suggest a molecular interaction between pka, hdpr1, and dvl and a possible contribution of this interaction to tumorigenesis.
5. PARD6A (Partitioning defective 6 homolog alpha) up-regulates the activity of PRKCA by binding.
  Evidence (PMID 22544755; Homo sapiens, HEK-293 cell): The Par complex member Par-6, previously thought to inhibit aPKC, is a potent activator of aPKC in our assays. Par-6 and aPKC interact via PB1 domain heterodimerization, and this interaction activates aPKC by displacing the pseudosubstrate, although full activity requires the Par-6 CRIB-PDZ domains.
6. PICK1 (PRKCA-binding protein) up-regulates the activity of PRKCA by binding.
  Evidence (PMID 16554470; Rattus norvegicus, hippocampal cell line): We show that protein interacting with C-kinase 1 (PICK1) recruits activated protein kinase Cα (PKCα) to MycUNC5A at the plasma membrane, stimulating its endocytosis. We identify two PKCα phosphorylation sites at serines 408 and 587, as well as dileucine internalization motifs, which are required for this endocytosis.
7. SDC4 (Syndecan-4) up-regulates the activity of PRKCA by binding.
  Evidence (PMID 12241528; Homo sapiens): Syndecan-4 also binds and activates protein kinase Calpha in the presence of phosphatidylinositol 4,5-bisphosphate, and regulates signalling by Rho-family GTPases and focal adhesion kinase.
8. 1,2-diacyl-sn-glycerol (small molecule) up-regulates PRKCA by chemical activation.
  Evidence (PMID 18593525; Homo sapiens): The increases in the membrane levels of nacholeate itself and of dag induce a translocation and overexpression of protein kinase c (pkc) and subsequent reductions of cyclin d, cyclin-dependent kinases 4 and 6 (cdks 4 and 6), hypophosphorylation of the retinoblastoma protein, inhibition of e2f1 and knockdown of dihydrofolate reductase (dhfr) impairing dna synthesis.
9. 1D-myo-inositol 1,4,5-trisphosphate (small molecule) up-regulates PRKCA by chemical activation.
  Evidence (PMID 18593525; Homo sapiens): The hrh1 predominantly couples to g?q/11 proteins, leading to the activation of phospholipase c (plc) and subsequent release of the second messengers inositol trisphosphate (ip3) and diacylglycerol (dag) followed by the activation of pkc and the release of [ca2+]i.
10. arachidonic acid (small molecule) up-regulates PRKCA by chemical activation.
  Evidence (PMID 1357097; Homo sapiens): These results suggest that the activation of protein kinase c by both arachidonic acid and phorbol esters may play a role in the potentiation of glutamate exocytosis.
11. calcium(2+) (small molecule) up-regulates PRKCA by chemical activation.
  Evidence (PMID 22944199; Homo sapiens, muscle, skeletal muscle): The wnt/ca2+ signaling pathway is defined by the activation of plc (phospholipase c) through wnt/fzd resulting in an increase in intracellular ca2+ levels, which activate pkcs (protein kinase c) and camkii (calcium-calmodulin-dependent kinase ii) or cn (calcineurin), a phosphatase that activates the transcription factor nfat (nuclear factor of activated t cell).
  Evidence (PMID 9651347; Homo sapiens): Our results indicate that ca2+ ions not only anchor the protein to membrane surfaces but also induce conformational changes resulting in pkc activation.
12. ceramide 1-phosphate(2-) (small molecule) up-regulates the activity of PRKCA by chemical activation.
  Evidence (PMID 19948174; Homo sapiens): Here we demonstrate that C1P induces translocation of protein kinase C-alpha (PKC-alpha) from the soluble to the membrane fraction of bone marrow-derived macrophages.
13. MST1 (Hepatocyte growth factor-like protein) up-regulates the activity of PRKCA by phosphorylation at Ser226 (LNPQWNEsFTFKLKP), Thr228 (PQWNESFtFKLKPSD).
  Evidence (PMID 26414765; Homo sapiens, HEK-293T cell): Thus, the phosphorylation of PKCα at Ser226 and Thr228 by Mst1 and Mst2 is required for the optimal activation of PKCα.
14. PDPK1 (3-phosphoinositide-dependent protein kinase 1) up-regulates PRKCA by phosphorylation.
  Evidence (PMID 15209375; Homo sapiens): One of the most studied events controlled by ptdins(3,4,5)p3, comprises the activation of a of agc family protein kinases, including isoforms of protein kinase b (pkb)/akt, p70 ribosomal s6 kinase (s6k), serum and glucocorticoid-induced protein kinase (sgk) and protein kinase c (pkc), which play crucial roles in regulating physiological processes relevant to metabolism, growth, proliferation and survival. Here, we review recent biochemical, genetic and structural studies on the 3-phosphoinositide-dependent protein kinase-1 (pdk1), which phosphorylates and activates the agc kinase members regulated by pi 3-kinase. We also discuss whether inhibitors of pdk1 might have chemotherapeutic potential in the treatment of cancers in which the pdk1-regulated agc kinases are constitutively activated.
15. PLCG1 (1-phosphatidylinositol 4,5-bisphosphate phosphodiesterase gamma-1) up-regulates PRKCA by phosphorylation.
  Evidence (PMID 12645577; Homo sapiens): Tnf-alfa binds to tnfr1 and activates pc-plc to induce pkcalfa and c-src activation, leading to tyrosine phosphorylation of ikkbeta at tyr188 and tyr199.
16. PRKCA (Protein kinase C alpha type) up-regulates PRKCA by phosphorylation at Thr638 (TRGQPVLtPPDQLVI), Ser657 (QSDFEGFsYVNPQFV).
  Evidence (PMID 15277524; Homo sapiens): Pkc is frequently autophosphorylated on two c-terminal sites, the turn motif (thr- 638 in human pkc) and the hydrophobic site (ser-657 in human pkc). Thus, it is becoming clear that autophosphorylation of pkc can be a regulated event and that it has significant impact on pkc function
17. STK3 (Serine/threonine-protein kinase 3) up-regulates the activity of PRKCA by phosphorylation at Thr228 (PQWNESFtFKLKPSD), Ser226 (LNPQWNEsFTFKLKP).
  Evidence (PMID 26414765; Homo sapiens, HEK-293T cell): Thus, the phosphorylation of PKCα at Ser226 and Thr228 by Mst1 and Mst2 is required for the optimal activation of PKCα.
18. STK4 (Serine/threonine-protein kinase 4) up-regulates the activity of PRKCA by phosphorylation at Thr228 (PQWNESFtFKLKPSD), Ser226 (LNPQWNEsFTFKLKP).
  Evidence (PMID 26414765; Homo sapiens): Mst1 and Mst2 activate PKCα to disrupt the LyGDI-Rac complex. Thus, the phosphorylation of PKCα at Ser226 and Thr228 by Mst1 and Mst2 is required for the optimal activation of PKCα.
19. SYK (Tyrosine-protein kinase SYK) up-regulates the activity of PRKCA by phosphorylation at Tyr658 (SDFEGFSyVNPQFVH).
  Evidence (PMID 12881490; Homo sapiens, mast cell): We present evidence that Tyr-662 and Tyr-658 of PKCbetaI and PKCalpha, respectively, are phosphorylated by Syk in the membrane compartment of FcepsilonRI-stimulated mast cells. These phosphorylations require prior PKC autophosphorylation of the adjacent serine residues (Ser-661 and Ser-657, respectively) and generate a binding site for the SH2 domain of the adaptor protein Grb-2.
20. AKAP12 (A-kinase anchor protein 12) up-regulates the activity of PRKCA by relocalization.
  Evidence (PMID 14657015): A-kinase-anchoring protein 250 (AKAP250; gravin) acts as a scaffold that binds protein kinase A (PKA), protein kinase C and protein phosphatases, associating reversibly with the beta(2)-adrenergic receptor.
21. ELK1 (ETS domain-containing protein Elk-1) increases the expression of PRKCA by transcriptional regulation.
  Evidence (PMID 16297876; Homo sapiens): We demonstrated that both Elk-1 and MZF-1 were highly expressed in human poor differentiated HCC cells and involved in the up-regulation of PKCa, which was essential for cell migration and invasion. Over-expression assay confirmed that the PKCa expression may be modulated by these two factors at the transcriptional level.
  Evidence (PMID 26010542; Homo sapiens): The luciferase reporter assay results revealed that the presence of both MZF-1 and Elk-1 significantly contributed to the upregulation of PKCα gene transcription activity.
22. MZF1 (Myeloid zinc finger 1) increases the expression of PRKCA by transcriptional regulation.
  Evidence (PMID 16297876; Homo sapiens): We demonstrated that both Elk-1 and MZF-1 were highly expressed in human poor differentiated HCC cells and involved in the up-regulation of PKCa, which was essential for cell migration and invasion. Over-expression assay confirmed that the PKCa expression may be modulated by these two factors at the transcriptional level.
  Evidence (PMID 26010542; Homo sapiens): The luciferase reporter assay results revealed that the presence of both MZF-1 and Elk-1 significantly contributed to the upregulation of PKCα gene transcription activity.
23. 3-(1-methyl-3-indolyl)-4-[1-[1-(2-pyridinylmethyl)-4-piperidinyl]-3-indolyl]pyrrole-2,5-dione (chemical) down-regulates PRKCA by chemical inhibition.
  Evidence (Other; Homo sapiens; Selleck)
24. bisindolylmaleimide i (chemical) down-regulates PRKCA by chemical inhibition.
  Evidence (Other; Homo sapiens; CellSignaling)
25. midostaurin (chemical) down-regulates the activity of PRKCA by chemical inhibition.
  Evidence (PMID 16969355): Midostaurin (PKC412A), N-benzoyl-staurosporine, potently inhibits protein kinase C alpha (PKCalpha), VEGFR2, KIT, PDGFR and FLT3 tyrosine kinases
26. PHLPP1 (PH domain leucine-rich repeat-containing protein phosphatase 1) down-regulates the quantity of PRKCA by dephosphorylation at Ser657 (QSDFEGFsYVNPQFV).
  Evidence (PMID 18162466; Homo sapiens, kidney cell line): In addition, knockdown of PHLPP expression reduces the rate of phorbol ester-triggered dephosphorylation of the hydrophobic motif, but not turn motif, of PKC alpha
27. PHLPP2 (PH domain leucine-rich repeat-containing protein phosphatase 2) down-regulates the quantity of PRKCA by dephosphorylation at Ser657 (QSDFEGFsYVNPQFV).
  Evidence (PMID 18162466; Homo sapiens, kidney cell line): In addition, knockdown of PHLPP expression reduces the rate of phorbol ester-triggered dephosphorylation of the hydrophobic motif, but not turn motif, of PKC alpha
28. LUBAC (complex: RNF31, RBCK1) destabilizes PRKCA by polyubiquitination.
  Evidence (PMID 17069764; Homo sapiens, U2-OS cell): In this report, we demonstrated that LUBAC, a ubiquitin ligase complex, is an E3 of activated cPKCs. LUBAC preferentially bound PMA-activated PKCa and PKCbII and their constitutively active mutants (Fig. 2). degradation of PMA-activated PKCa was delayed in HOIL-1L/-MEF (Fig. 3F). These results indicate that LUBAC is the ubiquitin ligase that induces ubiquitination and degradation of activated cPKCs.